Organism: Staphylococcus haemolyticus (strain JCSC1435)

Sub-pathway: acetyl-CoA from acetate
Step 1 of 2: Acetate kinase, gene ackA (SH1214), UniProt Q4L752, EC 2.7.2.1
  acetate + ATP = acetyl phosphate + ADP [RHEA:11352]
  Cofactors: Mg(2+), Mn(2+)
  Location: Cytoplasm
  Function: Catalyzes the formation of acetyl phosphate from acetate and ATP. Can also catalyze the reverse reaction.
  Evidence for the pathway: by sequence model

Pathway: acetyl-CoA biosynthesis (metabolic intermediate biosynthesis) in Staphylococcus haemolyticus (strain JCSC1435).
